Chromolaenide
KEGG compound C09361

Properties
- Formula: C22H28O7
- Exact mass: 404.1835
- Mol weight: 404.45

Classification
- Phytochemical compounds > Terpenoids > Sesquiterpenoids (C15) > Germacrenes

Cross-references
- CAS: 66148-25-2
- PubChem: 11552
- KNApSAcK: C00003231
- NIKKAJI: J18.723B
